An enzyme

Name of this enzyme: Deleted entry
EC 1.2.1.6
Class: Oxidoreductases > Acting on the aldehyde or oxo group of donors > With NAD+ or NADP+ as acceptor

Comment:
  Deleted entry: benzaldehyde dehydrogenase

History:
  EC 1.2.1.6 created 1961, deleted 1965
